PPOX (protoporphyrinogen oxidase)
Signalling relations curated in SPIKE. Organism: Homo sapiens.

Interacts with: HAP1 (IP) [PMID 16169070, 16713569]; IMMT (IP) [PMID 16169070, 16713569]